Putative model of the mechanism of vascular homeostasis mediated by apelin-APJ signaling
Apelin-APJ Signaling: a Potential Therapeutic Target for Pulmonary Arterial Hypertension. Jongmin Kim. Mol Cells. 2014 Mar 31;37(3):196-201. PMC3969039, F2

Putative model of the mechanism of vascular homeostasis mediated by apelin-APJ signaling. (A) Basal apelin-APJ signaling maintains expression of miR-424/503, KLF2, and eNOS, as well as activity of AMPK. miR-424/503 in turn inhibits FGF2/FGFR1 expression, and eNOS induces the production of NO. (B) In PAH, there is decreased apelin, miR-424/503 and eNOS expression, leading to abnormal activation of FGF signaling pathway and reducing NO level that target both the PAECs and PASMCs.

Possible Homo sapiens genes, matched automatically to the figure's text: PAH, KLF2, FGF2, FGFR1
